RHEA:50720: dimethylsulfone monooxygenase

Enzyme classification: EC 1.14.14.35, dimethylsulfone monooxygenase
Equation: methanesulfinate + FMNH2 + O2 = methanesulfonate + FMN + H2O + H(+)
Left side:
- methanesulfinate: CHEBI:133603; formula CH3O2S, charge -1; SMILES CS(=O)[O-]
- FMNH2 [FMNH2(2−)]: CHEBI:57618; formula C17H21N4O9P, charge -2; SMILES Cc1cc2c(cc1C)N(C[C@H](O)[C@H](O)[C@H](O)COP(=O)([O-])[O-])c1[nH]c(=O)[nH]c(=O)c1N2
- O2 [dioxygen]: CHEBI:15379; formula O2, charge 0; SMILES O=O
Right side:
- methanesulfonate: CHEBI:25224; formula CH3O3S, charge -1; SMILES CS(=O)(=O)[O-]
- FMN [FMN(3−)]: CHEBI:58210; formula C17H18N4O9P, charge -3; SMILES Cc1cc2nc3c(=O)[n-]c(=O)nc-3n(C[C@H](O)[C@H](O)[C@H](O)COP(=O)([O-])[O-])c2cc1C
- H2O [water]: CHEBI:15377; formula H2O, charge 0; SMILES O
- H(+) [hydron]: CHEBI:15378; formula H, charge 1; SMILES [H+]
Reaction SMILES (left to right): CS(=O)[O-].CC1=C(C)C=C2C(=C1)NC1=C(NC(=O)NC1=O)N2C[C@H](O)[C@H](O)[C@H](O)COP(=O)([O-])[O-].O=O>>CS(=O)(=O)[O-].CC1=C(C)C=C2C(=C1)/N=C1/C(=O)[N-]C(=O)N=C1N2C[C@H](O)[C@H](O)[C@H](O)COP(=O)([O-])[O-].[H]O[H].[H+]
Status: approved, chemically balanced.
Cross-references: MetaCyc RXN-14710
Comment: Methanesulfinate is oxidized spontaneously to methanesulfonate in the presence of dioxygen and FMNH2.

Literature: PMID:27392454
